MAT2A
Organism: Homo sapiens
Identifier: P31153
Protein name: S-adenosylmethionine synthase isoform type-2

Regulation collected from pathway and interaction resources:
1. Signalling regulators without a cited paper, each activates MAT2A: MYB, SP1, TNF [Wang]
2. NFKB1 complex induces transcription of MAT2A [DoRothEA-A, ExTRI, HTRI, TFactS, TRRUST; PMID 14530285, 18226221, 21247894, 21406062]
3. NFKB1+NFKB2 complex induces transcription of MAT2A [DoRothEA-A, ExTRI, HTRI, TFactS, TRRUST; PMID 14530285, 18226221, 21247894, 21406062]
4. NFKB1+REL complex induces transcription of MAT2A [DoRothEA-A, ExTRI, HTRI, TFactS, TRRUST; PMID 14530285, 18226221, 21247894, 21406062]
5. NFKB1+RELA complex induces transcription of MAT2A [DoRothEA-A, ExTRI, HTRI, TFactS, TRRUST; PMID 14530285, 18226221, 21247894, 21406062]
6. NFKB1+RELB complex induces transcription of MAT2A [DoRothEA-A, ExTRI, HTRI, TFactS, TRRUST; PMID 14530285, 18226221, 21247894, 21406062]
7. NFKB2 complex induces transcription of MAT2A [DoRothEA-A, ExTRI, HTRI, TFactS, TRRUST; PMID 14530285, 18226221, 21247894, 21406062]
8. NFKB2+REL complex induces transcription of MAT2A [DoRothEA-A, ExTRI, HTRI, TFactS, TRRUST; PMID 14530285, 18226221, 21247894, 21406062]
9. NFKB2+RELA complex induces transcription of MAT2A [DoRothEA-A, ExTRI, HTRI, TFactS, TRRUST; PMID 14530285, 18226221, 21247894, 21406062]
10. NFKB2+RELB complex induces transcription of MAT2A [DoRothEA-A, ExTRI, HTRI, TFactS, TRRUST; PMID 14530285, 18226221, 21247894, 21406062]
11. REL complex induces transcription of MAT2A [DoRothEA-A, ExTRI, HTRI, TFactS, TRRUST; PMID 14530285, 18226221, 21247894, 21406062]
12. RELA complex induces transcription of MAT2A [DoRothEA-A, ExTRI, HTRI, TFactS, TRRUST; PMID 14530285, 18226221, 21247894, 21406062]
13. RELA+RELB complex induces transcription of MAT2A [DoRothEA-A, ExTRI, HTRI, TFactS, TRRUST; PMID 14530285, 18226221, 21247894, 21406062]
14. RELB complex induces transcription of MAT2A [DoRothEA-A, ExTRI, HTRI, TFactS, TRRUST; PMID 14530285, 18226221, 21247894, 21406062]
15. REL+RELA complex induces transcription of MAT2A [DoRothEA-A, ExTRI, HTRI, TFactS, TRRUST; PMID 14530285, 18226221, 21247894, 21406062]
16. REL+RELB complex induces transcription of MAT2A [DoRothEA-A, ExTRI, HTRI, TFactS, TRRUST; PMID 14530285, 18226221, 21247894, 21406062]
17. FOSB+JUN complex induces transcription of MAT2A [ExTRI, TRRUST; PMID 14530285, 18045590, 21406062]
18. FOSB+JUNB complex induces transcription of MAT2A [ExTRI, TRRUST; PMID 14530285, 18045590, 21406062]
19. FOSB+JUND complex induces transcription of MAT2A [ExTRI, TRRUST; PMID 14530285, 18045590, 21406062]
20. FOSL1+JUN complex induces transcription of MAT2A [ExTRI, TRRUST; PMID 14530285, 18045590, 21406062]
21. FOSL1+JUNB complex induces transcription of MAT2A [ExTRI, TRRUST; PMID 14530285, 18045590, 21406062]
22. FOSL1+JUND complex induces transcription of MAT2A [ExTRI, TRRUST; PMID 14530285, 18045590, 21406062]
23. FOSL2+JUN complex induces transcription of MAT2A [ExTRI, TRRUST; PMID 14530285, 18045590, 21406062]
24. FOSL2+JUNB complex induces transcription of MAT2A [ExTRI, TRRUST; PMID 14530285, 18045590, 21406062]
25. FOSL2+JUND complex induces transcription of MAT2A [ExTRI, TRRUST; PMID 14530285, 18045590, 21406062]
26. FOS+JUN complex induces transcription of MAT2A [ExTRI, TRRUST; PMID 14530285, 18045590, 21406062]
27. FOS+JUNB complex induces transcription of MAT2A [ExTRI, TRRUST; PMID 14530285, 18045590, 21406062]
28. FOS+JUND complex induces transcription of MAT2A [ExTRI, TRRUST; PMID 14530285, 18045590, 21406062]
29. JUN complex induces transcription of MAT2A [ExTRI, TRRUST; PMID 14530285, 18045590, 21406062]
30. JUNB complex induces transcription of MAT2A [ExTRI, TRRUST; PMID 14530285, 18045590, 21406062]
31. JUNB+JUND complex induces transcription of MAT2A [ExTRI, TRRUST; PMID 14530285, 18045590, 21406062]
32. JUND complex induces transcription of MAT2A [ExTRI, TRRUST; PMID 14530285, 18045590, 21406062]
33. JUN+JUNB complex induces transcription of MAT2A [ExTRI, TRRUST; PMID 14530285, 18045590, 21406062]
34. JUN+JUND complex induces transcription of MAT2A [ExTRI, TRRUST; PMID 14530285, 18045590, 21406062]
35. MYB (Transcriptional activator Myb) induces transcription of MAT2A [ExTRI, GEREDB, NTNU.Curated, RegNetwork, TRED, TRRUST, DoRothEA confidence A; PMID 11115410, 11427482, 21406062]
36. SP1 (Transcription factor Sp1) induces transcription of MAT2A [ExTRI, NTNU.Curated, RegNetwork, TFactS, TRED, TRRD, TRRUST, DoRothEA confidence A; PMID 11124935, 11427482, 11476892]
37. RELA (Transcription factor p65) induces transcription of MAT2A [DoRothEA-A, HTRI, HTRIdb, TRRUST, DoRothEA confidence A; PMID 14530285, 18226221]
38. SP2 (Transcription factor Sp2) induces transcription of MAT2A [ExTRI, TRRUST, DoRothEA confidence D; PMID 11124935, 11476892]
39. SP3 (Transcription factor Sp3) induces transcription of MAT2A [ExTRI, TRRUST, DoRothEA confidence D; PMID 11124935, 11476892]
40. AR (Androgen receptor) regulates transcription of MAT2A [HTRIdb; PMID 20610535]
41. CREB1 (Cyclic AMP-responsive element-binding protein 1) induces transcription of MAT2A [ExTRI, NTNU.Curated; PMID 21247894]
42. E2F1 (Transcription factor E2F1) induces transcription of MAT2A [ENCODE-proximal, ExTRI, NTNU.Curated, TFactS; PMID 17317269]
43. E2F3 (Transcription factor E2F3) induces transcription of MAT2A [ExTRI, TFactS; PMID 17317269]
44. E2F4 (Transcription factor E2F4) induces transcription of MAT2A [ARACNe-GTEx, ExTRI, NTNU.Curated, PAZAR, TFactS, DoRothEA confidence D; PMID 17317269]
45. JUN (Transcription factor Jun) induces transcription of MAT2A [ExTRI, RegNetwork, TRED, TRRUST, DoRothEA confidence A; PMID 14530285]
46. NFKB1 (Nuclear factor NF-kappa-B p105 subunit) induces transcription of MAT2A [RegNetwork, TFactS, TRED, TRRUST, DoRothEA confidence A; PMID 14530285]
47. PPARA (Peroxisome proliferator-activated receptor alpha) induces transcription of MAT2A [ExTRI, NTNU.Curated; PMID 22271545]
48. PPARD (Peroxisome proliferator-activated receptor delta) induces transcription of MAT2A [ExTRI, NTNU.Curated; PMID 22271545]
49. PPARG (Peroxisome proliferator-activated receptor gamma) represses transcription of MAT2A [ExTRI, NTNU.Curated; PMID 22271545]
50. YY1 (Transcriptional repressor protein YY1) represses transcription of MAT2A [ExTRI, NTNU.Curated; PMID 21406062]
51. Transcription factors without a cited paper, each regulates transcription of MAT2A: CEBPA, STAT1 [PAZAR, RegNetwork, TRED, DoRothEA confidence A]
52. hsa-miR-21* targets the mRNA of MAT2A [miRTarBase; PMID 24098708]
53. Binding partners, no direction known: MAT1A [HINT, HuRI, IntAct; PMID 33961781, 32296183]; MAT2A [HINT, HuRI, IntAct; PMID 25075345, 27548429, 28553945, 30591370, 30776190, 34977903, 35293760, 37591318, 38342078, 25416956, 32296183]; MAT2B [BioGRID, HINT, HPRD, IntAct; PMID 12671891, 25075345, 27548429, 33961781, 25416956]

Intercellular roles and location: intracellular